Reaction: Formaldehyde + 5,6,7,8-Tetrahydromethanopterin <-> H2O + 5,10-Methylenetetrahydromethanopterin (SABIO-RK)

Methylobacterium extorquens: 5,6,7,8-tetrahydromethanopterin hydro-lyase (EC 4.2.1.147), fae (Q9FA38). Source: Novel formaldehyde-activating enzyme in Methylobacterium extorquens AM1 required for growth on methanol (PMID 11073907).
  - Formaldehyde + 5,6,7,8-Tetrahydromethanopterin => 5,10-Methylenetetrahydromethanopterin + H2O; activated by Mg2+; rate law Activation; pH 8, 30 °C; concentration(Mg2+) 0.03 M, concentration(5,6,7,8-Tetrahydromethanopterin) 5e-05 M, concentration(Formaldehyde) 0.0016 M, Activation constant(Mg2+) 0.004 M
  - 5,6,7,8-Tetrahydromethanopterin + Formaldehyde => 5,10-Methylenetetrahydromethanopterin + H2O; activated by Mg2+; rate law Michaelis-Menten; pH 8, 30 °C; concentration(Mg2+) 0.03 M, Km(Formaldehyde) 0.0002 M, concentration(Formaldehyde) 0 to 0.0016 M, concentration(5,6,7,8-Tetrahydromethanopterin) 5e-05 M
  - Formaldehyde + 5,6,7,8-Tetrahydromethanopterin => 5,10-Methylenetetrahydromethanopterin + H2O; activated by Mg2+; rate law Michaelis-Menten; pH 8, 30 °C; concentration(Mg2+) 0.03 M, concentration(Formaldehyde) 0.0016 M, concentration(5,6,7,8-Tetrahydromethanopterin) 0 to 6e-05 M, Km(5,6,7,8-Tetrahydromethanopterin) 0.001 M